Pathway figure: FGFR2IIIb-MAPK Activity Is Required for Epithelial Cell Fate Decision in the Lower Müllerian Duct
Paper: FGFR2IIIb-MAPK Activity Is Required for Epithelial Cell Fate Decision in the Lower Müllerian Duct. Jumpei Terakawa, et al. Mol Endocrinol. 2016 Jul;30(7):783-795. PMC4926232, F7
Possible Homo sapiens genes, matched automatically to the figure's text: RUNX1, SMAD4, FGF7, BMP4, BMP10

Caption: Models. Epithelial cell fate decision in the lower FRT. Vaginal mesenchymal cells instruct vaginal epithelial cell fate in MDE by secreting BMP4, ActA, and FGF7/10. In MDE, BMP4 signal is transduced by canonical SMAD-dependent pathway, whereas ActA signal activates RUNX1 expression through a SMAD-independent pathway. FGF7/10 signal is transduced by the FGFR2IIIb-MAPK pathway in MDE. Three signaling pathways in concert activate expression of ΔNp63, and afterwards, the transcriptional activity of ΔNp63 locus is maintained by ΔNp63 itself (). The disruption of one of these pathways interferes with ΔNp63 expression and subsequently cervical/vaginal epithelial differentiation, resulting in cervical and vaginal adenosis.
